Reaction: L-3-Aminobutyryl-CoA <-> NH3 + Crotonoyl-CoA (SABIO-RK)

Fusobacterium nucleatum (subsp. nucleatum): 3-aminobutyryl-CoA ammonia-lyase (EC 4.3.1.14), kal (Q8RHX1). Source: Identification of the last unknown genes in the fermentation pathway of lysine (PMID 17166837).
  NH3 + Crotonoyl-CoA => L-3-Aminobutyryl-CoA; recombinant; 25 °C; concentration(unknown compound) 0.00011 mg/ml, concentration(NH3) 0.5 M, concentration(Crotonoyl-CoA) 0.0001 M, Vmax 0.002515 ± 0.00014 mol s^-1 g^-1, Km(Crotonoyl-CoA) 5.52e-05 ± 7.8e-06 M, Vmax/Km(Crotonoyl-CoA) 45 ± 10 l g^-1 s^-1